Pathway figure: Antigastric Cancer Effect of Triptolide is Associated With H19/NFKB/FLIP Axis
Paper: The Antigastric Cancer Effect of Triptolide is Associated With H19/NF-κB/FLIP Axis. Weiwei Yuan, et al. Front Pharmacol. 2022;13:918588. PMC9469193, F8
Automatic matches of the figure's words to Homo sapiens gene names (unchecked): TRADD, TNF, H19

Caption: Schematic presentation indicating the suggested mechanisms by which TP/TNF-α–induced gastric cancer cell death. Under a physiological state, a low dose of TNF-α stimulates both cell survival signals via H19/miR-204-5p/NF-Κb/FLIP pathway and cell death signals via activating caspase-8. The upregulation of FLIP inhibits caspase-8-dependent apoptosis, and the consequence of a low dose of TNF-α is cell survival. However, TP pretreatment inhibited H19/miR-204-5p/NF-κB/FLIP signals, and the insignificant level of FLIP could not counteract the prodeath signals induced by TNF-α, leading to gastric cancer cell death. The figure was created using BioRender.com (Agreement number: IQ23Z4T0E3).
